alpha-terthienyl
organism not stated, Comparative Toxicogenomics Database, MeSH C019101

Effects on cell and tissue processes:
- alpha-terthienyl analog affects regulation of protein kinase C activity (PMID 10465561, 9873605)
